MNXR200998: reaction in the MetaNetX namespace

Reaction: 1'-[1,2-di-(9Z,12Z-octadecadienoyl)-sn-glycero-3-phospho]-3'-[1-(9Z,12Z-octadecadienoyl)-2-(9Z-octadecenoyl)-sn-glycero-3-phospho]-glycerol (MNXM1105614) + 1-(9Z-octadecenoyl)-sn-glycero-3-phosphocholine (MNXM728252) = 1,2-di-(9Z-octadecenoyl)-sn-glycero-3-phosphocholine (MNXM1364449) + 1'-[1,2-di-(9Z,12Z-octadecadienoyl)-sn-glycero-3-phospho]-3'-[1-(9Z,12Z-octadecadienoyl)-sn-glycero-3-phospho]-glycerol (MNXM47066)
Mass and charge balanced.

The same reaction in each source database:
- Rhea 67836: 1'-[1,2-di-(9Z,12Z-octadecadienoyl)-sn-glycero-3-phospho]-3'-[1-(9Z,12Z-octadecadienoyl)-sn-glycero-3-phospho]-glycerol + 1,2-di-(9Z-octadecenoyl)-sn-glycero-3-phosphocholine = 1'-[1,2-di-(9Z,12Z-octadecadienoyl)-sn-glycero-3-phospho]-3'-[1-(9Z,12Z-octadecadienoyl)-2-(9Z-octadecenoyl)-sn-glycero-3-phospho]-glycerol + 1-(9Z-octadecenoyl)-sn-glycero-3-phosphocholine
